A KEGG ortholog group

Reactions catalysed:
UDP-D-xylose + G00015 <=> UDP + G00179 (R06016)

Pathways:
Various types of N-glycan biosynthesis (map00513)
Metabolic pathways (map01100)

Functional classification:
KEGG Orthology (KO) > Brite Hierarchies > Protein families: metabolism > Glycosyltransferases
Enzymes > 2. Transferases > 2.4  Glycosyltransferases > 2.4.2  Pentosyltransferases > 2.4.2.38  this ortholog
Glycosyltransferases > Glycan extension > N-Glycan
Glycosyltransferase reactions [br08203.html] > Xylosyltransferase reactions

This ortholog is glycoprotein 2-beta-D-xylosyltransferase.
KEGG ortholog K03714
Symbol: XYLT
EC: 2.4.2.38

Genes in model organisms:
Arabidopsis thaliana (thale cress): XYLT
Oryza sativa japonica (Japanese rice): OsXylT

Cross-references:
GO: 0050513
CAZy: GT61

References:
Strasser R et al. Molecular cloning and functional expression of beta1, 2-xylosyltransferase cDNA from Arabidopsis thaliana. FEBS Lett 472:105-8 (2000) doi:10.1016/S0014-5793(00)01443-5
